MNXR160994: Phospholipase A2 (14:0/18:1(9Z)) (phosphatidylethanolamine)

Reaction: Phosphatidylethanolamine(14:0/18:1(9Z)) + H2O = (9Z)-octadecenoate + 1-tetradecanoyl-sn-glycero-3-phosphoethanolamine
Not balanced or not checked.
Compounds:
- Phosphatidylethanolamine(14:0/18:1(9Z)) (MNXM1093838; biggM:pe1401819Z)
- H2O (WATER; mnx:WATER), H2O, charge 0, SMILES [H]O[H]
- (9Z)-octadecenoate (MNXM1364393; chebi:30823), C18H33O2, charge -1, SMILES CCCCCCCC/C=C\CCCCCCCC(=O)[O-]
- 1-tetradecanoyl-sn-glycero-3-phosphoethanolamine (MNXM1369092; chebi:84299), C19H40NO7P, charge 0, SMILES CCCCCCCCCCCCCC(=O)OC[C@@H](O)COP(=O)([O-])OCC[NH3+]

The same reaction in each source database:
- BiGG PLA2PE_MYRS_OLE_c (Phospholipase A2 (14:0/18:1(9Z)) (phosphatidylethanolamine)): H+ + Octadecenoate (n-C18:1) + 1-Acyl-sn-glycero-3-phosphoethanolamine (n-C14:0) = H2O H2O + Phosphatidylethanolamine(14:0/18:1(9Z))
